1-deoxy-3-dehydrosphinganine (cpd40243) in ModelSEED biochemistry

formula C18H38NO, charge 1; SMILES CCCCCCCCCCCCCCCC(=O)[C@H](C)[NH3+]; InChIKey HNOAUFBMSISHIO-KRWDZBQOSA-O

Synonyms: (2S)-3-oxooctadecan-2-aminium

ChEBI 68828

Formed in:
- NADP + 1-deoxysphinganine <=> NADPH + H+ + 1-deoxy-3-dehydrosphinganine (rxn50272)
- L-Alanine + H+ + Palmitoyl-CoA <=> CoA + CO2 + 1-deoxy-3-dehydrosphinganine (rxn50282)